intra Golgi vesicle-mediated transport (GO:0006891) (partial). RETROGRADE
Organism: Schizosaccharomyces pombe
Type: Gene Ontology causal activity model
Gene products: cog1, cog2, cog3, cog4, cog5, cog6, cog8, coy1, gos1, ryh1, sed5

Activities in causal order:
1. activity of coy1 [GO_REF:0000015]
   occurs in: Golgi membrane [GO_REF:0000002, GO_REF:0000024]
   part of: intra-Golgi vesicle-mediated transport [GO_REF:0000002]
   is constitutively upstream of step 4 (sed5 SNAP receptor activity) [GO_REF:0000015]; step 2 (COG complex molecular adaptor activity) [GO_REF:0000015]

2. molecular adaptor activity, enabled by COG complex (made of cog1, cog2, cog3, cog4, cog5, cog6, cog8)
   occurs in: cis-Golgi network
   part of: inter-Golgi cisterna vesicle-mediated transport
   is constitutively upstream of step 3 (gos1 SNAP receptor activity)

3. SNAP receptor activity, enabled by gos1 [GO_REF:0000033]
   occurs in: Golgi medial cisterna [GO_REF:0000033]
   part of: inter-Golgi cisterna vesicle-mediated transport [GO_REF:0000033]
   provides input for step 4 (sed5 SNAP receptor activity) [GO_REF:0000033]

4. SNAP receptor activity, enabled by sed5 [GO_REF:0000033]
   occurs in: cis-Golgi network
   part of: vesicle-mediated transport [GO_REF:0000002, GO_REF:0000117]

5. GTPase activity, enabled by ryh1 [GO_REF:0000002, PMID 20623139]
   occurs in: Golgi apparatus [GO_REF:0000033]
   part of: intra-Golgi vesicle-mediated transport [GO_REF:0000033]